Type: protein
Organism: Homo sapiens

Targets:
- [this protein] up-regulates the quantity of 2-oxoglutarate(2-) (small molecule) by chemical modification. PMID 11254391
- [this protein] down-regulates the quantity of glutamic acid (small molecule) by chemical modification. PMID 11254391

Regulator: GLUD2
Identifier: P49448
Protein name: Glutamate dehydrogenase 2, mitochondrial